Organism: Pseudomonas aeruginosa PAO1
Source: PAMDB

Proteins
cob(I)alamin adenosyltransferase (cobO, PA1272); cobyric acid synthase (cobQ, PA1277); Bifunctional adenosylcobalamin biosynthesis protein cobU (cobU, PA1279)

Metabolites
Hydrogen ion; ATP; GTP; ADP; Water; phosphate; diphosphate; nicotinate; 5,6-dimethylbenzimidazole; L-glutamate; Triphosphate; L-Glutamine; (R)-1-amino-2-propanol O-2-phosphate; GMP; α-ribazole 5'-phosphate; β-nicotinate D-ribonucleotide; FMN; FMNH(2); cob(I)yrinate a,c-diamide; cob(II)yrinate a,c-diamide; adenosyl-cobyrinate a,c-diamide; adenosylcobyrate; coenzyme B12; adenosyl-cobinamide phosphate; adenosylcobalamin 5'-phosphate; adenosylcobinamide-GDP

Pathway: adenosylcobalamin biosynthesis from cobyrinate a,c -diamide I (PWY-5509)